Relations of Homo sapiens SCRN2 in Comparative Toxicogenomics Database, through Pathway Commons
Pathway Commons computed the links between genes from records about chemicals. Many just mean that two genes share a chemical or a treatment in the cited papers.

SCRN2 has its expression controlled by INS [PMID 28628672].
SCRN2 is affected by 2,2',4,4'-Tetrabromodiphenyl ether [PMID 31675489]; 3,3',5,5'-tetrabromobisphenol A [PMID 31675489]; 3-isobutyl-1-methyl-7H-xanthine [PMID 28628672]; Arsenic [PMID 25304211]; Bisphenol B [PMID 34186270]; Copper [PMID 20971185]; acrylamide [PMID 32763439]; aflatoxin B1 [PMID 27153756]; aristolochic acid A [PMID 33212167]; benzo[a]pyrene [PMID 32234424]; bisphenol A [PMID 28628672, 34186270]; bisphenol F [PMID 34186270]; cadmium dichloride [PMID 24527689]; cisplatin [PMID 27392435]; copper(II) sulfate [PMID 19549813]; curcumin [PMID 17198877]; cyclosporin A [PMID 20106945]; dexamethasone [PMID 28628672]; doxorubicin [PMID 29803840]; hydralazine [PMID 17183730]; hydrogen peroxide [PMID 20044591]; indometacin [PMID 28628672]; ivermectin [PMID 32959892]; menadione [PMID 20044591]; methylmercury chloride [PMID 28001369].
SCRN2 is affected by perfluorononanoic acid [PMID 25812627]; perfluorooctane-1-sulfonic acid [PMID 25812627]; perfluorooctanoic acid [PMID 25812627]; valproic acid [PMID 17183730, 23179753, 25979313, 28001369, 29154799].